Organism: Chromohalobacter israelensis (strain ATCC BAA-138 / DSM 3043 / CIP 106854 / NCIMB 13768 / 1H11) (Chromohalobacter salexigens)

Sub-pathway: S-adenosyl-L-methionine from L-methionine
Step 1 of 1: S-adenosylmethionine synthase, gene metK (Csal_0385), UniProt Q1R0L1, EC 2.5.1.6
  L-methionine + ATP + H2O = S-adenosyl-L-methionine + phosphate + diphosphate [RHEA:21080]
  Cofactors: Mg(2+), K(+)
  Location: Cytoplasm
  Function: Catalyzes the formation of S-adenosylmethionine (AdoMet) from methionine and ATP. The overall synthetic reaction is composed of two sequential steps, AdoMet formation and the subsequent tripolyphosphate hydrolysis which occurs prior to release of AdoMet from the enzyme.
  Evidence for the pathway: by sequence model

Pathway: S-adenosyl-L-methionine biosynthesis (amino-acid biosynthesis) in Chromohalobacter israelensis (strain ATCC BAA-138 / DSM 3043 / CIP 106854 / NCIMB 13768 / 1H11) (Chromohalobacter salexigens).
